Variant: PPOX deficiency
KEGG variant 5498v1, Homo sapiens
Type: Loss of function
Gene: PPOX  protoporphyrinogen oxidase isoform 1

[Variations]
  mutations; OmimVar: 600923

[Networks]
  Heme biosynthesis (nt06011)

[Diseases]
  Porphyria (H01763)

[References]
  Deybach JC et al. Mutations in the protoporphyrinogen oxidase gene in patients with variegate porphyria. Hum Mol Genet 5:407-10 (1996) PMID:8852667
